MNXR195927: reaction in the MetaNetX namespace

Reaction: dTDP-L-oleandrose + Avermectin A1b aglycone = Avermectin A1b monosaccharide + dTDP + 3 H(+)
Mass and charge balanced.
EC numbers: 2.4.1.-

The same reaction in each source database:
- KEGG R06498: Avermectin A1b aglycone + dTDP-L-oleandrose <=> Avermectin A1b monosaccharide + dTDP
